Organism: Mus musculus

Ligands in cell-cell communication lists:
- Hdc (Histidine decarboxylase): listed by LIANA mouse consensus, NicheNet v1, OmniPath ligrecextra; stimulation; PMID 32196115, 1768863
- Adcyap1 (Pituitary adenylate cyclase-activating polypeptide): listed by NicheNet v1; predicted
- Adm (Pro-adrenomedullin): listed by NicheNet v1; predicted
- Adm2 (Protein ADM2): listed by NicheNet v1; predicted
- Avp (Vasopressin-neurophysin 2-copeptin): listed by NicheNet v1; predicted
- Calca (Calcitonin gene-related peptide 1): listed by NicheNet v1; predicted
- Calcb (Calcitonin gene-related peptide 2): listed by NicheNet v1; predicted
- Cga (Glycoprotein hormones alpha chain): listed by NicheNet v1; predicted
- Crh (Corticotropin-releasing hormone): listed by NicheNet v1; predicted
- Fshb (Follitropin subunit beta): listed by NicheNet v1; predicted
- Gcg (Pro-glucagon): listed by NicheNet v1; predicted
- Ghrh (Somatoliberin): listed by NicheNet v1; predicted
- Gip (Gastric inhibitory polypeptide): listed by NicheNet v1; predicted
- Hist (made or released through Hdc): listed by CellChatDB v2; Histamine signalling; non-protein signaling; PMID 35378699, 10444208
- Histamine: listed by MEBOCOST; metabolite receptor; PMID 9792230
- Iapp (Islet amyloid polypeptide): listed by NicheNet v1; predicted
- Insl3 (Insulin-like 3): listed by NicheNet v1; predicted
- Lanosterol: listed by MEBOCOST; metabolite receptor; PMID 29142437
- Lhb (Lutropin subunit beta): listed by NicheNet v1; predicted
- Nps (Neuropeptide S): listed by NicheNet v1; predicted
- Pomc (Pro-opiomelanocortin): listed by NicheNet v1; predicted
- Pth (Parathyroid hormone): listed by NicheNet v1; predicted
- Pth2 (Tuberoinfundibular peptide of 39 residues): listed by NicheNet v1; predicted
- Pthlh (Parathyroid hormone-related protein): listed by NicheNet v1; predicted
- Rln1 (Prorelaxin 1): listed by NicheNet v1; predicted
- Rln3 (Relaxin-3): listed by NicheNet v1; predicted
- Sct (Secretin): listed by NicheNet v1; predicted
- Tshb (Thyrotropin subunit beta): listed by NicheNet v1; predicted
- Vip (VIP peptides): listed by NicheNet v1; predicted

Receptor: Hrh2
Protein name: Histamine H2 receptor